A lipid-related gene of Rattus norvegicus (LIPID MAPS Proteome Database).

EC Number: 4.2.1.3
Summary: This gene encodes a member of the aconitase/IPM isomerase protein family. The encoded protein has been identified as a moonlighting protein based on its ability to perform mechanistically distinct functions. Depending on iron levels in the cytosol, the encoded protein can function as either an aconitase enzyme or as an mRNA binding protein. When cellular iron levels are high, the encoded protein functions as an aconitase, an essential enzyme in the TCA cycle that catalyzes the conversion of citrate to isocitrate. When cellular iron levels are low, the encoded protein regulates iron uptake and utilization by binding to iron-responsive elements in the untranslated regions of mRNAs for genes involved in iron metabolism [provided by RefSeq, Jan 2014]
Catalytic Activity: Citrate = isocitrate.
Cofactor: Name=[4Fe-4S] cluster; Xref=ChEBI:CHEBI:49883; Evidence= ; Note=Binds 1 [4Fe-4S] cluster per subunit. ;
Function: Catalyzes the isomerization of citrate to isocitrate via cis-aconitate
Function: Iron sensor. Binds a 4Fe-4S cluster and functions as aconitase when cellular iron levels are high. Functions as mRNA binding protein that regulates uptake, sequestration and utilization of iron when cellular iron levels are low. Binds to iron-responsive elements (IRES) in target mRNA species when iron levels are low. Binding of a 4Fe-4S cluster precludes RNA binding (By similarity)
Similarity: Belongs to the aconitase/IPM isomerase family
Subcellular Location: Cytoplasm.
Subunit: Interacts (when associated with the 4Fe-4S) with FBXL5
KEGG pathways: 2-Oxocarboxylic acid metabolism; Biosynthesis of amino acids; Carbon metabolism; Citrate cycle (TCA cycle); Citrate cycle (TCA cycle, Krebs cycle); Citrate cycle, first carbon oxidation, oxaloacetate => 2-oxoglutarate; Glyoxylate and dicarboxylate metabolism; Metabolic pathways
GO function: 4 iron, 4 sulfur cluster binding (ISS); aconitate hydratase activity (ISS); iron-responsive element binding (ISS); iron-sulfur cluster binding (IDA); mRNA 5'-UTR binding (IDA); mRNA binding (TAS); metal ion binding (IEA)
GO process: cellular iron ion homeostasis (IDA); citrate metabolic process (ISS); regulation of translation (TAS); response to iron(II) ion (ISS); tricarboxylic acid cycle (IEA)
GO component: Golgi apparatus (IDA); cytoplasm (TAS); cytosol (IDA); endoplasmic reticulum (IDA); intracellular membrane-bounded organelle (IDA)
Domains: Aconitase A/isopropylmalate dehydratase small subunit, swivel; Aconitase family, 4Fe-4S cluster binding site; Aconitase/3-isopropylmalate dehydratase large subunit, alpha/beta/alpha; Aconitase/3-isopropylmalate dehydratase large subunit, alpha/beta/alpha, subdomain 1/3; Aconitase/3-isopropylmalate dehydratase large subunit, alpha/beta/alpha, subdomain 2; Aconitase/3-isopropylmalate dehydratase, swivel; Aconitase/isopropylmalate dehydratase; Aconitate/iron regulatory protein 2; IRE-BP1

Together, these records describe Aco1, aconitase 1, soluble (Rattus norvegicus).